Biological signaling networks related to PM10 & PM2.5 exposure inducing skin-related cellular processes and diseases
Genomic Approach to the Assessment of Adverse Effects of Particulate Matters on Skin Cancer and Other Disorders and Underlying Molecular Mechanisms. Nam Gook Kee, et al. J Cancer Prev. 2021 Sep 30;26(3):153-161. PMC8511580, F1

Molecular signaling network results using collected PM associated genes. Pathway Studio software was utilized to analyze the biological signaling networks. (A) Analysis of the PM10 related genes, and (B) analysis of the PM2.5 related genes for understanding how the biological reaction from exposure to PM10 & PM2.5 affects related cellular processes and diseases. Large-sized entities indicate key genes in the networks regarding their connectivity with the surrounding entities. Schematic legends are located on the left side of each pathway. CDK, cyclin-dependent kinase; TNFRS, TNF receptors; PDGFR, platelet-derived growth factor receptors; PGF, placental growth factor; IGF, insulin like growth factor 1; THBS1, thrombospondin 1; PPARG, peroxisome proliferator activated receptor gamma; FN1, fibronectin 1; CSF2, colony stimulating factor 2; JUN, jun proto-oncogene; FGF2, fibroblast growth factor 2; CCL2, CC motif chemokine ligand 2; ICAM1, intercellular adhesion molecule 1.

Automatic matches of the figure's words to Homo sapiens gene names (unchecked): JUP, PGF, THBS1, RELA, PDGFA, CAT, FN1, BMP4, INHBA, SOX9, JUN, CHUK, SCD, CCL20, VEGFA, PPARG, TP53, BMP2, CREB1, PROC, BMP5, CXCL10, PTOS1, FGF2, HNF4A, AKAP12, EGFR, MIF, TGM2, HMGA2, EDN1, PLAU, KRT14, CCL4, CCL2, CSF2, CSF3, LIF, VIM, KLF4, FST, FGFBP1, CXCL5, CXCL2, TNC, HSPA1A, TIMP1, MPO, EGR1, NR1H3, GNAS, TRAF2
